Mitochondrial Epigenetics Regulating Inflammation in Cancer and Aging
Mitochondrial Epigenetics Regulating Inflammation in Cancer and Aging. Debmita Chatterjee, et al. Front Cell Dev Biol. 2022;10:929708. PMC9314556, F1

Implications of mitochondrial epigenetics on inflammation, cancer and aging. (A). Three major pathways regulating mitochondrial epigenetics. (B). Extrusion of mtDNA into the cytosol induces inflammation (Type I IFN response) via activated cGAS/STING pathway. (C). Epigenetic silencing of cGAS/STING promoter region correlates with cancer prognosis.

Possible Homo sapiens genes, matched automatically to the figure's text: BAX, CGAS, TBK1, IRF3
